Pathway figure: A Selective Role of Dietary Anthocyanins and Flavan-3-ols in Reducing the Risk of Type 2 Diabetes Mellitus: A Review of Recent Evidence.
Paper: A Selective Role of Dietary Anthocyanins and Flavan-3-ols in Reducing the Risk of Type 2 Diabetes Mellitus: A Review of Recent Evidence. Britt Burton-Freeman, et al. Nutrients. 2019 Apr;11(4):841. PMC6520947, F3

Caption: Purported mechanisms of action of flavonoids with effects on glucose metabolism: AMPK, AMP-activated protein kinase; CHO, carbohydrate; GK, Glucokinase; GLUT 4, Glucose transporter type 4; GNG, Gluconeogenesis; GS, Glutamine synthetase; IRS-1, Insulin receptor substrate 1; JNK, c-Jun N-terminal kinases; Ox, Oxidative; PI3/AKT, phosphatidylinositol 3-kinase (PI3K) and AKT/Protein Kinase B signaling pathway; SGLT, Sodium-dependent glucose transporter; (+), increase, activation; (−), decrease, inactivation.
